Regulon: MetR regulon
Species: Pasteurella multocida subsp. multocida str. Pm70
Database: RegPrecise 3
Biological process: Methionine biosynthesis
Effector: Homocysteine
Regulator family: LysR
Regulator locus tag: PM0421
Regulog: MetR - Pasteurellales
Regulator type: Transcription factor
Regulation mode: repressor (activator)
Size: 4 genes in 4 operons
Method: comparative genomics reconstruction; positions are relative to the first gene's start codon

Regulated operons:
- metR. Sites: ATGAAAATTTTTAAT at -181 (score 5.1); ATGAATCTTTTTAAT at -13 (score 4.9). Genes: metR (PM0421): Homocysteine-responsive transcriptional regulator of methionine metabolism, LysR family.
- glyA. Site: ATGAATTTTTTTCAT at -119 (score 5.5). Genes: glyA (PM0225): Serine hydroxymethyltransferase (EC 2.1.2.1).
- metE. Site: ATTAAAAATTTTCAT at -132 (score 5.1). Genes: metE (PM0420): 5-methyltetrahydropteroyltriglutamate--homocysteine methyltransferase (EC 2.1.1.14).
- metF. Site: ATGAATTGAATTCAT at -109 (score 5.3). Genes: metF (PM0235): 5,10-methylenetetrahydrofolate reductase (EC 1.5.1.20).
